MYOM2 (Homo sapiens): relations recorded in PhosphoSitePlus

MYOM2 has its phosphorylation controlled by PRKACA [PMID 9529381, 20833797].